Pathway: terpenoid biosynthesis
Organism: Aspergillus clavatus (strain ATCC 1007 / CBS 513.65 / DSM 816 / NCTC 3887 / NRRL 1 / QM 1276 / 107)

Class: Secondary metabolite biosynthesis

Member: Ophiobolin F synthase oblA, gene oblA, UniProt A1C8C3, EC 4.2.3.145, 2.5.1.29, 2.5.1.81
  isopentenyl diphosphate + (2E,6E)-farnesyl diphosphate => (2E,6E,10E)-geranylgeranyl diphosphate + diphosphate [RHEA:17653] PMID:23324037, PMID:28362483
  isopentenyl diphosphate + (2E,6E,10E)-geranylgeranyl diphosphate => (2E,6E,10E,14E)-geranylfarnesyl diphosphate + diphosphate [RHEA:25694] PMID:23324037, PMID:28362483
  (2E,6E,10E,14E)-geranylfarnesyl diphosphate + H2O => ophiobolin F + diphosphate [RHEA:41552] PMID:23324037, PMID:28362483
  Cofactors: Mg(2+)
  Function: Bifunctional sesterterpene synthase; part of the gene cluster that mediates the biosynthesis of the sesterterpenes ophiobolins, fungal phytotoxins with potential anti-cancer activities (PubMed:23324037, PubMed:27116000, PubMed:28362483). The first step of the pathway is performed by the sesterterpene synthase oblA that possesses both prenyl transferase and terpene cyclase activity, converting isopentenyl diphosphate and dimethylallyl diphosphate into geranylfarnesyl diphosphate (GFPP) and further converting GFPP into ophiobolin F, respectively (PubMed:23324037). Other sesterterpenoids (C(25) terpenoids) are found as minor products of oblA (PubMed:23324037). It is expected that ophiobolin F is then oxidized to ophiobolin A via ophiobolin C and ophiobolin B intermediates by the combined action of the cytochrome P450 monooxygenase oblB and the FAD-dependent oxidoreductase oblC (Probable). Although oblB catalyzes multistep oxygenations at C5 and C21/C7 in a relatively efficient manner, it is unable to convert ophiobolin F to ophiobolin C and produces instead several unexpected derivatives (PubMed:27116000).
  Evidence for the pathway: experimental (PMID:23324037)
Member: Cytochrome P450 monooxygenase oblB, gene oblB, UniProt A1C8C2, EC 1.-.-.-
  Cofactors: heme
  Location: Membrane; Multi-pass membrane protein
  Function: Cytochrome P450 monooxygenase; part of the gene cluster that mediates the biosynthesis of the sesterterpenes ophiobolins, fungal phytotoxins with potential anti-cancer activities (PubMed:23324037, PubMed:27116000). The first step of the pathway is performed by the sesterterpene synthase oblA that possesses both prenyl transferase and terpene cyclase activity, converting isopentenyl diphosphate and dimethylallyl diphosphate into geranylfarnesyl diphosphate (GFPP) and further converting GFPP into ophiobolin F, respectively (PubMed:23324037). Other sesterterpenoids (C(25) terpenoids) are found as minor products of oblA (PubMed:23324037). It is expected that ophiobolin F is then oxidized to ophiobolin A via ophiobolin C and ophiobolin B intermediates by the combined action of the cytochrome P450 monooxygenase oblB and the FAD-dependent oxidoreductase oblC (Probable). Although oblB catalyzes multistep oxygenations at C5 and C21/C7 in a relatively efficient manner, it is unable to convert ophiobolin F to ophiobolin C and produces instead several unexpected derivatives (PubMed:27116000).
  Evidence for the pathway: experimental (PMID:27116000)
Member: FAD-dependent oxidoreductase oblC, gene oblC, UniProt A1C8C5, EC 1.21.-.-
  Cofactors: FAD
  Function: FAD-dependent oxidoreductase; part of the gene cluster that mediates the biosynthesis of the sesterterpenes ophiobolins, fungal phytotoxins with potential anti-cancer activities (PubMed:23324037, PubMed:27116000). The first step of the pathway is performed by the sesterterpene synthase oblA that possesses both prenyl transferase and terpene cyclase activity, converting isopentenyl diphosphate and dimethylallyl diphosphate into geranylfarnesyl diphosphate (GFPP) and further converting GFPP into ophiobolin F, respectively (PubMed:23324037). Other sesterterpenoids (C(25) terpenoids) are found as minor products of oblA (PubMed:23324037). It is expected that ophiobolin F is then oxidized to ophiobolin A via ophiobolin C and ophiobolin B intermediates by the combined action of the cytochrome P450 monooxygenase oblB and the FAD-dependent oxidoreductase oblC (Probable). Although oblB catalyzes multistep oxygenations at C5 and C21/C7 in a relatively efficient manner, it is unable to convert ophiobolin F to ophiobolin C and produces instead several unexpected derivatives (PubMed:27116000).
  Evidence for the pathway: curator inference (PMID:27116000)
